Pathway figure: BMP signaling pathway (see text for details)
Paper: Radar breaks the fog: Insights into dorsoventral patterning in zebrafish. Thomas P. Wilm, et al. Proc Natl Acad Sci U S A. 2003 Apr 15;100(8):4363-4365. PMC153558, F1
Automatic matches of the figure's words to Homo sapiens gene names (unchecked): SMAD7, SMAD6, GDF3, BMP15, BMP7, SMAD5, GDF5, SMAD9, BMP5, BMP6, SMAD2, BMPR2, GDF1, BMP3, GDF6, BMP8B, BMP2, GDF2, SMAD4, BMP4, SMAD1, BMP8A, ALK, GDF7, BMP10, BMP1, SMAD3
